Erlin2: innate immunity interactions
Curated in InnateDB. Organism: Mus musculus.

- Eed physically associates with Erlin2 (physical association). coimmunoprecipitation, stem cell, embryo, PMID 24457600